HEYL: pathway-derived functional interactions
Reactome functional interaction network. Organism: Homo sapiens.

- HEYL acts on and is inhibited (-) by [activation, inhibition] BHLHE22, FOXF1, PRDM8.
- HEYL is acted on by [catalysis] MAML1, NOTCH1, NOTCH3.
- HEYL is acted on by [expression control] CTCF, EP300, RAD21.
- HEYL is functionally linked, without direction, to [same reaction] HOXC8, ILF3, SNAI1, SP1, ZEB2.
- HEYL is inhibited by (-) [inhibition] CIR1, NCOR2.